One subsystem of Corynebacterium tuberculostearicum strain DSM 44922 (BioModels MODEL2407310001), a genome-scale metabolic model of Corynebacterium tuberculostearicum: 446 reactions and 172 genes (part 4 of 4).
The model assigns no subsystems; reactions are grouped by the KEGG pathway of their KEGG reaction, so a group may be only a fragment of its pathway.

332. L-proline transport via ABC system
   ATP [cytosol] + H2O [cytosol] + L-Proline [extracellular space] -> ADP [cytosol] + H+ [cytosol] + Phosphate [cytosol] + L-Proline [cytosol]
   Genes: WP_005323288.1 or WP_179387560.1
   Rhea 29815, 29816; MetaNetX MNXR103210

333. L proline reversible transport via proton symport
   H+ [extracellular space] + L-Proline [extracellular space] -> H+ [cytosol] + L-Proline [cytosol]
   Genes: WP_179386350.1
   Rhea 28963, 28964; MetaNetX MNXR103211

334. Na+/Proline-L symporter
   Sodium [extracellular space] + L-Proline [extracellular space] -> Sodium [cytosol] + L-Proline [cytosol]
   Genes: WP_179386350.1
   Rhea 28967, 28968; MetaNetX MNXR103197

335. L-proline transport via diffusion (extracellular to periplasm)
   L-Proline [extracellular space] <-> L-Proline [periplasm]
   MetaNetX MNXR103213

336. L-proline transport via ABC system (periplasm)
   ATP [cytosol] + H2O [cytosol] + L-Proline [periplasm] -> ADP [cytosol] + H+ [cytosol] + Phosphate [cytosol] + L-Proline [cytosol]
   Genes: WP_083798048.1 or WP_179386483.1
   Rhea 29815, 29816; MetaNetX MNXR103210

337. Na+/Proline-L symporter (periplasm)
   Sodium [periplasm] + L-Proline [periplasm] -> Sodium [cytosol] + L-Proline [cytosol]
   Genes: WP_179386350.1
   Rhea 28967, 28968; MetaNetX MNXR103197

338. Pentanoate transport via diffusion (extracellular to periplasm)
   Pentanoate [extracellular space] <-> Pentanoate [periplasm]
   MetaNetX MNXR103320

339. Fatty-acid--CoA ligase (pentanoate / valerate transport via vectoral Co-A coupling)
   ATP [cytosol] + CoA [cytosol] + H+ [periplasm] + Pentanoate [periplasm] -> AMP [cytosol] + H+ [cytosol] + Diphosphate [cytosol] + Pentanoyl-CoA [cytosol]
   Genes: WP_179387323.1
   MetaNetX MNXR99203

340. Putrescine transport via ABC system, EC 3.6.3.31
   ATP [cytosol] + H2O [cytosol] + Putrescine [extracellular space] -> ADP [cytosol] + H+ [cytosol] + Phosphate [cytosol] + Putrescine [cytosol]
   Genes: WP_179386517.1 or WP_179386638.1 or I6I74_RS01280
   Rhea 29995, 29996; MetaNetX MNXR103338

341. Putrescine transport via diffusion (extracellular to periplasm)
   Putrescine [extracellular space] <-> Putrescine [periplasm]
   MetaNetX MNXR103339

342. Putrescine transport via ABC system (periplasm), EC 3.6.3.31
   ATP [cytosol] + H2O [cytosol] + Putrescine [periplasm] -> ADP [cytosol] + H+ [cytosol] + Phosphate [cytosol] + Putrescine [cytosol]
   Genes: WP_179386517.1 or I6I74_RS01280
   Rhea 29995, 29996; MetaNetX MNXR103338

343. Pyoverdine export system
   ATP [cytosol] + H2O [cytosol] + Pyoverdine P putida specific [periplasm] -> ADP [cytosol] + H+ [cytosol] + Phosphate [cytosol] + Pyoverdine P putida specific [extracellular space]
   Genes: WP_179387444.1

344. Pyruvate transport via diffusion (extracellular to periplasm)
   Pyruvate [extracellular space] <-> Pyruvate [periplasm]
   MetaNetX MNXR103384

345. Pyruvate reversible transport via proton symport (periplasm)
   H+ [periplasm] + Pyruvate [periplasm] -> H+ [cytosol] + Pyruvate [cytosol]
   Genes: WP_179386201.1
   MetaNetX MNXR103385

346. Pyruvate transport via sodium symport
   Sodium [periplasm] + Pyruvate [periplasm] -> Sodium [cytosol] + Pyruvate [cytosol]
   Genes: WP_179386201.1
   MetaNetX MNXR103387

347. R 3 Hydroxy acid transport diffusion C60  extracellular to periplasm
   3 hydroxyhexanoic acid [periplasm] <-> 3 hydroxyhexanoic acid [extracellular space]

348. R 3 Hydroxy acid transport diffusion C60   periplasm
   3 hydroxyhexanoic acid [periplasm] <-> 3 hydroxyhexanoic acid [cytosol]

349. Riboflavin transport in via proton symport
   H+ [extracellular space] + Riboflavin C17H20N4O6 [extracellular space] -> H+ [cytosol] + Riboflavin C17H20N4O6 [cytosol]
   Genes: WP_179386517.1 and WP_179386621.1
   MetaNetX MNXR104030

350. SALCt
   Salicylate [extracellular space] <-> Salicylate [cytosol]

351. D sorbitol transport in via proton symport
   H+ [extracellular space] + D-Sorbitol [extracellular space] -> H+ [cytosol] + D-Sorbitol [cytosol]
   MetaNetX MNXR104291

352. Tripeptide transport
   ATP [cytosol] + H2O [cytosol] + Serine-glutamine-glycine tripeptide [extracellular space] -> ADP [cytosol] + H+ [cytosol] + Phosphate [cytosol] + Serine-glutamine-glycine tripeptide [cytosol]
   Genes: WP_179386885.1

353. L-serine transport via ABC system
   ATP [cytosol] + H2O [cytosol] + L-Serine [extracellular space] -> ADP [cytosol] + H+ [cytosol] + Phosphate [cytosol] + L-Serine [cytosol]
   Genes: WP_005323288.1 or WP_179387560.1
   MetaNetX MNXR104351

354. L serine reversible transport via proton symport
   H+ [extracellular space] + L-Serine [extracellular space] -> H+ [cytosol] + L-Serine [cytosol]
   Genes: WP_179387495.1
   Rhea 28887, 28888; MetaNetX MNXR104352

355. L-serine transport via diffusion (extracellular to periplasm)
   L-Serine [extracellular space] <-> L-Serine [periplasm]
   Rhea 35031, 35032; MetaNetX MNXR104354

356. L-serine reversible transport via proton symport (periplasm)
   H+ [periplasm] + L-Serine [periplasm] -> H+ [cytosol] + L-Serine [cytosol]
   Genes: I6I74_RS00340 or WP_179387495.1
   Rhea 28887, 28888; MetaNetX MNXR104352

357. Siderophore Mediated Iron Acquisition: Staphyloferrin B transport via ABC
   ATP [cytosol] + H2O [cytosol] + Iron bound extracellular staphyloferrin A [extracellular space] -> ADP [cytosol] + Fe2+ [cytosol] + H+ [cytosol] + Phosphate [cytosol] + Staphyloferrin A [cytosol]
   Genes: WP_005328001.1

358. Siderophore Mediated Iron Acquisition: Staphyloferrin A export
   ATP [cytosol] + H2O [cytosol] + Staphyloferrin A [cytosol] -> ADP [cytosol] + H+ [cytosol] + Phosphate [cytosol] + Staphyloferrin A [extracellular space]
   Genes: WP_005328001.1 and WP_179387380.1

359. Sulfite transport via diffusion (extracellular to periplasm)
   Sulfite [extracellular space] <-> Sulfite [periplasm]
   MetaNetX MNXR104460

360. Sulfite transport via ABC system (periplasm)
   ATP [cytosol] + H2O [cytosol] + Sulfite [periplasm] -> ADP [cytosol] + H+ [cytosol] + Phosphate [cytosol] + Sulfite [cytosol]
   Genes: WP_179386483.1 or WP_179387134.1
   MetaNetX MNXR104458

361. Sulfate transport in via proton symport
   H+ [extracellular space] + Sulfate [extracellular space] -> H+ [cytosol] + Sulfate [cytosol]
   Genes: WP_179387229.1
   Rhea 28574, 28575; MetaNetX MNXR104466

362. Spermidine transport via ABC system, EC 3.6.3.31
   ATP [cytosol] + H2O [cytosol] + Spermidine [extracellular space] -> ADP [cytosol] + H+ [cytosol] + Phosphate [cytosol] + Spermidine [cytosol]
   Genes: I6I74_RS01280
   Rhea 29999, 30000; MetaNetX MNXR104494

363. Spermidine transport out via proton antiport (periplasm)
   H+ [periplasm] + Spermidine [cytosol] -> H+ [cytosol] + Spermidine [periplasm]
   Genes: WP_005329765.1
   Rhea 28735, 28736; MetaNetX MNXR104497

364. Spermidine transport via ABC system (periplasm), EC 3.6.3.31
   ATP [cytosol] + H2O [cytosol] + Spermidine [periplasm] -> ADP [cytosol] + H+ [cytosol] + Phosphate [cytosol] + Spermidine [cytosol]
   Genes: I6I74_RS01280
   Rhea 29999, 30000; MetaNetX MNXR104494

365. Spermidine transport via diffusion (extracellular to periplasm)
   Spermidine [extracellular space] <-> Spermidine [periplasm]
   Rhea 35039, 35040; MetaNetX MNXR104495

366. Sucrose transport via PEP:Pyr PTS
   Phosphoenolpyruvate [cytosol] + Sucrose [extracellular space] -> Pyruvate [cytosol] + Sucrose 6-phosphate [cytosol]
   Genes: WP_005325102.1 and WP_179386612.1
   MetaNetX MNXR104643

367. Sulfate transport via ABC system, EC 3.6.3.25
   ATP [cytosol] + H2O [cytosol] + Sulfate [extracellular space] -> ADP [cytosol] + H+ [cytosol] + Phosphate [cytosol] + Sulfate [cytosol]
   Genes: WP_179386483.1 or I6I74_RS01280 or WP_179387134.1
   Rhea 10192, 10193; MetaNetX MNXR104655

368. Sulfur diffusion
   Sulfur [extracellular space] <-> Sulfur [cytosol]
   Genes: none (spontaneous)
   MetaNetX MNXR138845

369. D-tartrate transport via proton symport (3 H) (periplasm)
   3 H+ [periplasm] + D-tartrate [periplasm] -> 3 H+ [cytosol] + D-tartrate [cytosol]
   Genes: WP_179386474.1
   MetaNetX MNXR104725

370. Taurine transport via ABC system, EC 3.6.3.36
   ATP [cytosol] + H2O [cytosol] + Taurine [extracellular space] -> ADP [cytosol] + H+ [cytosol] + Phosphate [cytosol] + Taurine [cytosol]
   Genes: WP_179386517.1
   Rhea 14613, 14614; MetaNetX MNXR104732

371. Thiamine transport via ABC system
   ATP [cytosol] + H2O [cytosol] + Thiamin [extracellular space] -> ADP [cytosol] + H+ [cytosol] + Phosphate [cytosol] + Thiamin [cytosol]
   Genes: I6I74_RS06975 or (I6I74_RS06975 and WP_040424891.1)
   MetaNetX MNXR138862

372. L-threonine transport via ABC system
   ATP [cytosol] + H2O [cytosol] + L-Threonine [extracellular space] -> ADP [cytosol] + H+ [cytosol] + Phosphate [cytosol] + L-Threonine [cytosol]
   Genes: WP_005323288.1 or WP_179387560.1
   MetaNetX MNXR104849

373. L-threonine efflux transport via proton antiport (periplasm)
   H+ [periplasm] + L-Threonine [cytosol] -> H+ [cytosol] + L-Threonine [periplasm]
   Genes: WP_179387246.1
   Rhea 28995, 28996; MetaNetX MNXR104851

374. L-threonine transport via diffusion (extracellular to periplasm)
   L-Threonine [extracellular space] <-> L-Threonine [periplasm]
   Rhea 35019, 35020; MetaNetX MNXR104852

375. L threonine reversible transport via proton symport
   H+ [extracellular space] + L-Threonine [extracellular space] -> H+ [cytosol] + L-Threonine [cytosol]
   Genes: WP_179386963.1
   Rhea 28883, 28884; MetaNetX MNXR104850

376. Thymine reversible transport via facilated diffusion
   Thymine [extracellular space] <-> Thymine [cytosol]
   MetaNetX MNXR104853

377. Trinitrotoluene transport via diffusion  extracellular to periplasm  irreversible
   2 4 6 Trinitrotoluene [extracellular space] -> 2 4 6 Trinitrotoluene [periplasm]

378. Trinitrotoluene transport via diffusion  periplasm to cytosol  irreversible
   2 4 6 Trinitrotoluene [periplasm] -> 2 4 6 Trinitrotoluene [cytosol]

379. Trehalose  transport via ABC system
   ATP [cytosol] + H2O [cytosol] + Trehalose [extracellular space] -> ADP [cytosol] + H+ [cytosol] + Phosphate [cytosol] + Trehalose [cytosol]
   Genes: WP_005322533.1 and I6I74_RS01280 and WP_179387622.1
   MetaNetX MNXR104930

380. Trehalose transport via PEP:Pyr PTS, EC 2.7.1.69
   Phosphoenolpyruvate [cytosol] + Trehalose [extracellular space] -> Pyruvate [cytosol] + Alpha,alpha'-Trehalose 6-phosphate [cytosol]
   Genes: WP_005325102.1 and WP_179386612.1
   MetaNetX MNXR104931

381. TRPabc
   ATP [cytosol] + H2O [cytosol] + L-Tryptophan [extracellular space] -> ADP [cytosol] + H+ [cytosol] + Phosphate [cytosol] + L-Tryptophan [cytosol]
   Genes: WP_005323288.1 or WP_179387560.1

382. Thiosulfate permease
   H+ [extracellular space] + Thiosulfate [extracellular space] -> H+ [cytosol] + Thiosulfate [cytosol]
   Genes: WP_179386853.1

383. Thiosulfate transport via ABC system, EC 3.6.3.25
   ATP [cytosol] + H2O [cytosol] + Thiosulfate [extracellular space] -> ADP [cytosol] + H+ [cytosol] + Phosphate [cytosol] + Thiosulfate [cytosol]
   Genes: WP_179387134.1
   Rhea 29871, 29872; MetaNetX MNXR104964

384. TYRabc
   ATP [cytosol] + H2O [cytosol] + L-Tyrosine [extracellular space] -> ADP [cytosol] + H+ [cytosol] + Phosphate [cytosol] + L-Tyrosine [cytosol]
   Genes: WP_005323288.1 or WP_179387560.1

385. Uracil transport in via proton symport
   H+ [extracellular space] + Uracil [extracellular space] -> H+ [cytosol] + Uracil [cytosol]
   Genes: WP_040425259.1 or WP_150850376.1
   Rhea 29239, 29240; MetaNetX MNXR105148

386. Uracil export via facillitated diffusion (periplasm)
   Uracil [cytosol] -> Uracil [periplasm]

387. Uracil transport in via proton symport (periplasm)
   H+ [periplasm] + Uracil [periplasm] -> H+ [cytosol] + Uracil [cytosol]
   Genes: WP_040425259.1
   Rhea 29239, 29240; MetaNetX MNXR105148

388. L-valine transport via ABC system
   ATP [cytosol] + H2O [cytosol] + L-Valine [extracellular space] -> ADP [cytosol] + H+ [cytosol] + Phosphate [cytosol] + L-Valine [cytosol]
   Genes: WP_005323288.1 or WP_179387560.1
   Rhea 29803, 29804; MetaNetX MNXR105187

389. L valine reversible transport via proton symport
   H+ [extracellular space] + L-Valine [extracellular space] -> H+ [cytosol] + L-Valine [cytosol]
   Genes: WP_179386843.1 or WP_179387112.1 or (WP_005325868.1 and WP_179387112.1)
   MetaNetX MNXR105188

390. Xanthine transport in via proton symport
   H+ [extracellular space] + Xanthine [extracellular space] -> H+ [cytosol] + Xanthine [cytosol]
   Genes: WP_150850376.1
   Rhea 29663, 29664; MetaNetX MNXR105227

391. Xanthine reversible transport (periplasm)
   Xanthine [periplasm] <-> Xanthine [cytosol]
   MetaNetX MNXR105226

392. Xanthine transport in via proton symport (periplasm)
   H+ [periplasm] + Xanthine [periplasm] -> H+ [cytosol] + Xanthine [cytosol]
   Genes: WP_150850376.1
   Rhea 29663, 29664; MetaNetX MNXR105227

393. D xylose reversible transport
   D-Xylose [extracellular space] <-> D-Xylose [cytosol]
   MetaNetX MNXR105270

394. D-xylose transport in via proton symport
   H+ [extracellular space] + D-Xylose [extracellular space] -> H+ [cytosol] + D-Xylose [cytosol]
   Genes: WP_005323927.1
   Rhea 28959, 28960; MetaNetX MNXR105271

395. Zinc transport via ABC system, EC 3.6.3.5
   ATP [cytosol] + H2O [cytosol] + Zinc [extracellular space] -> ADP [cytosol] + H+ [cytosol] + Phosphate [cytosol] + Zinc [cytosol]
   Genes: WP_005322958.1 or WP_040425170.1 or WP_179386422.1 or WP_179387399.1
   Rhea 29795, 29796; MetaNetX MNXR105281

396. Facilitated diffusion
   Folate [extracellular space] -> Folate [cytosol]
   Genes: WP_179386517.1 and WP_179386621.1
   MetaNetX MNXR105408

397. Major Facilitator(MFS) TCDB:2.A.18.6.3
   L-Aspartate [extracellular space] + Sodium [extracellular space] -> L-Aspartate [cytosol] + Sodium [cytosol]
   Genes: WP_179386302.1
   MetaNetX MNXR96086

398. Cation Diffusion Facilitator (Cdf) Tcdb:2.A.4.2.3
   Zinc [extracellular space] -> Zinc [cytosol]
   Genes: WP_179386311.1

399. Acetoin transport via ABC system
   R Acetoin [extracellular space] + ATP [cytosol] + H2O [cytosol] -> R Acetoin [cytosol] + ADP [cytosol] + H+ [cytosol] + Phosphate [cytosol]
   Genes: WP_005323898.1 or (WP_179386939.1 and WP_179387441.1 and WP_179387444.1)
   MetaNetX MNXR95424

400. Acetoin efflux  via ABC system
   R Acetoin [cytosol] + ATP [cytosol] + H2O [cytosol] -> R Acetoin [extracellular space] + ADP [cytosol] + H+ [cytosol] + Phosphate [cytosol]
   Genes: WP_179386939.1 and WP_179387441.1 and WP_179387444.1
   MetaNetX MNXR95425

401. Acetate reversible transport via proton symport
   Acetate [cytosol] + H+ [extracellular space] -> Acetate [extracellular space] + H+ [cytosol]

402. Acetate transport via diffusion (extracellular to periplasm)
   Acetate [extracellular space] <-> Acetate [periplasm]
   Rhea 27814, 27815; MetaNetX MNXR95431

403. Acetate reversible transport via proton symport (periplasm)
   Acetate [periplasm] + H+ [periplasm] -> Acetate [cytosol] + H+ [cytosol]
   Genes: WP_179386201.1
   MetaNetX MNXR95429

404. Na+/Acetate symport (periplasm)
   Acetate [periplasm] + Sodium [periplasm] -> Acetate [cytosol] + Sodium [cytosol]
   Genes: WP_179386201.1
   MetaNetX MNXR95430

405. Autoinducer-2 ABC transporter
   ATP [cytosol] + H2O [cytosol] + (2R,4S)-2-methyl-2,3,3,4-tetrahydroxytetrahydrofuran [periplasm] -> ADP [cytosol] + H+ [cytosol] + (2R,4S)-2-methyl-2,3,3,4-tetrahydroxytetrahydrofuran [cytosol] + Phosphate [cytosol]
   Genes: WP_049361522.1

406. Quorum signal AI-2 exporter
   (2R,4S)-2-methyl-2,3,3,4-tetrahydroxytetrahydrofuran [cytosol] -> (2R,4S)-2-methyl-2,3,3,4-tetrahydroxytetrahydrofuran [periplasm]
   Genes: WP_179387055.1

407. L-arabinose transport via ABC system (periplasm), EC 3.6.3.17
   L-Arabinose [periplasm] + ATP [cytosol] + H2O [cytosol] -> ADP [cytosol] + L-Arabinose [cytosol] + H+ [cytosol] + Phosphate [cytosol]
   Genes: WP_179387450.1
   MetaNetX MNXR95935

408. L-arabinose transport via proton antiport (periplasm)
   L-Arabinose [cytosol] + H+ [periplasm] -> L-Arabinose [periplasm] + H+ [cytosol]
   Genes: WP_179386692.1 or WP_179387429.1
   MetaNetX MNXR95937

409. L-arabinose transport via proton symport (periplasm)
   L-Arabinose [periplasm] + H+ [periplasm] -> L-Arabinose [cytosol] + H+ [cytosol]
   Genes: WP_005323927.1
   MetaNetX MNXR95936

410. Arsenate reversible transport via symport (periplasm)
   Arsenate [periplasm] + H+ [periplasm] -> Arsenate [cytosol] + H+ [cytosol]
   MetaNetX MNXR96074

411. Arsenate transporter via sodium antiport (periplasm)
   Arsenate [cytosol] + Sodium [periplasm] -> Arsenate [periplasm] + Sodium [cytosol]
   Genes: WP_179386877.1
   MetaNetX MNXR96075

412. Chromate transport via ABC system (periplasm)
   ATP [cytosol] + Chromate [periplasm] + H2O [cytosol] -> ADP [cytosol] + Chromate [cytosol] + H+ [cytosol] + Phosphate [cytosol]
   Genes: WP_179386483.1 or WP_179387134.1
   MetaNetX MNXR96912

413. Chromate transport out via proton antiport (cytoplasm to periplasm)
   Chromate [cytosol] + H+ [periplasm] -> Chromate [periplasm] + H+ [cytosol]
   MetaNetX MNXR96913

414. D-arabinose transport via ABC system (periplasm)
   D Arabinose [periplasm] + ATP [cytosol] + H2O [cytosol] -> ADP [cytosol] + D Arabinose [cytosol] + H+ [cytosol] + Phosphate [cytosol]
   Genes: WP_179387450.1
   MetaNetX MNXR95934

415. D-arabinose transport via proton antiport (periplasm)
   D Arabinose [cytosol] + H+ [periplasm] -> D Arabinose [periplasm] + H+ [cytosol]
   MetaNetX MNXR97149

416. D-arabinose transport via proton symport (periplasm)
   D Arabinose [periplasm] + H+ [periplasm] -> D Arabinose [cytosol] + H+ [cytosol]
   Genes: WP_005323927.1
   MetaNetX MNXR97148

417. Formaldehyde transport via diffusion (periplasm)
   Formaldehyde [periplasm] <-> Formaldehyde [cytosol]
   Genes: none (spontaneous)
   MetaNetX MNXR99238

418. Formaldehyde extrusion  pp
   Formaldehyde [cytosol] + H+ [periplasm] -> Formaldehyde [periplasm] + H+ [cytosol]
   Genes: WP_179387429.1

419. Mercury (Hg+2) ABC transporter (periplasm)
   ATP [cytosol] + H2O [cytosol] + Mercury charged 2 [cytosol] -> ADP [cytosol] + H+ [cytosol] + Mercury charged 2 [periplasm] + Phosphate [cytosol]
   Genes: WP_179387245.1
   MetaNetX MNXR100623

420. Mercury  Hg2  transport via diffusion  periplasm to cytoplasm
   Mercury charged 2 [periplasm] -> Mercury charged 2 [cytosol]

421. Mercury (Hg+2) transport out via proton antiport (periplasm)
   H+ [periplasm] + Mercury charged 2 [cytosol] -> H+ [cytosol] + Mercury charged 2 [periplasm]
   Genes: I6I74_RS09495
   MetaNetX MNXR100624

422. L-lysine transport via ABC system, EC 3.6.3.21
   ATP [cytosol] + H2O [cytosol] + L-Lysine [extracellular space] -> ADP [cytosol] + H+ [cytosol] + L-Lysine [cytosol] + Phosphate [cytosol]
   Genes: WP_005323288.1 or WP_179387560.1
   Rhea 29887, 29888; MetaNetX MNXR101265

423. L lysine transport out via proton antiport reversible
   H+ [extracellular space] + L-Lysine [cytosol] -> H+ [cytosol] + L-Lysine [extracellular space]
   Genes: WP_179386409.1
   MetaNetX MNXR101267

424. L-lysine transport via diffusion (extracellular to periplasm)
   L-Lysine [extracellular space] <-> L-Lysine [periplasm]
   MetaNetX MNXR101269

425. L-lysine transport via ABC system (periplasm), EC 3.6.3.21
   ATP [cytosol] + H2O [cytosol] + L-Lysine [periplasm] -> ADP [cytosol] + H+ [cytosol] + L-Lysine [cytosol] + Phosphate [cytosol]
   Genes: WP_179387560.1 or (WP_005323288.1 and WP_179387560.1)
   Rhea 29887, 29888; MetaNetX MNXR101265

426. Melibiose transport in via symport (periplasm)
   H+ [periplasm] + Melibiose [periplasm] -> H+ [cytosol] + Melibiose [cytosol]
   MetaNetX MNXR138587

427. Melibiose transport in via antiport (periplasm)
   H+ [periplasm] + Melibiose [cytosol] -> H+ [cytosol] + Melibiose [periplasm]
   Genes: WP_179386692.1 or WP_179387429.1
   MetaNetX MNXR138588

428. Magnesium (Mg+2) transport via diffusion (extracellular to periplasm)
   Magnesium [extracellular space] <-> Magnesium [periplasm]
   Rhea 29827, 29828; MetaNetX MNXR101507

429. Magnesium (Mg+2) ABC transporter (ubtake, periplasm), EC 3.6.3.2
   ATP [cytosol] + H2O [cytosol] + Magnesium [periplasm] -> ADP [cytosol] + H+ [cytosol] + Magnesium [cytosol] + Phosphate [cytosol]
   Genes: WP_179387264.1
   Rhea 10260, 10261; MetaNetX MNXR101505

430. Magnesium transport in/out via permease (no H+)
   Magnesium [cytosol] <-> Magnesium [extracellular space]
   Genes: WP_005324749.1
   Rhea 29827, 29828; MetaNetX MNXR101507

431. Manganese (Mn+2) transport out via proton antiport (periplasm)
   H+ [periplasm] + Manganese [cytosol] -> H+ [cytosol] + Manganese [periplasm]
   Genes: I6I74_RS09495
   MetaNetX MNXR101669

432. Manganese Mn2 transport via ABC system periplasm, EC 3.6.3.35
   ATP [cytosol] + H2O [cytosol] + Manganese [periplasm] -> ADP [cytosol] + H+ [cytosol] + Manganese [cytosol] + Phosphate [cytosol]
   Genes: WP_179386422.1 or (WP_049377866.1 and WP_150850867.1) or (WP_179386421.1 and WP_179386422.1) or (WP_179386422.1 and WP_179386423.1)
   Rhea 17365, 17366; MetaNetX MNXR101680

433. T0034b, EC 3.6.3.35
   ATP [cytosol] + H2O [cytosol] + Manganese [cytosol] -> ADP [cytosol] + H+ [cytosol] + Manganese [extracellular space] + Phosphate [cytosol]
   Genes: WP_179386968.1 and WP_179386969.1

434. Manganese transport via ABC system, EC 3.6.3.35
   ATP [cytosol] + H2O [cytosol] + Manganese [extracellular space] -> ADP [cytosol] + H+ [cytosol] + Manganese [cytosol] + Phosphate [cytosol]
   Genes: WP_179386421.1 or WP_179386422.1 or WP_179386451.1 or (WP_005322958.1 and WP_179386421.1) or (WP_049377867.1 and WP_179386422.1)
   Rhea 17365, 17366; MetaNetX MNXR101680

435. Mn2t
   2 H+ [extracellular space] + Manganese [cytosol] -> 2 H+ [cytosol] + Manganese [extracellular space]
   Genes: WP_011272788.1

436. Manganese (Mn+2) transport in via proton symport (periplasm)
   H+ [periplasm] + Manganese [periplasm] -> H+ [cytosol] + Manganese [cytosol]
   Genes: WP_179386421.1 and WP_179386422.1
   Rhea 29007, 29008; MetaNetX MNXR101681

437. Molybdate transport via ABC system, EC 3.6.3.29
   ATP [cytosol] + H2O [cytosol] + Molybdate [extracellular space] -> ADP [cytosol] + H+ [cytosol] + Molybdate [cytosol] + Phosphate [cytosol]
   Genes: WP_005276651.1 or WP_179387131.1 or (WP_049361522.1 and WP_179386367.1 and I6I74_RS09980)
   Rhea 22020, 22021; MetaNetX MNXR101689

438. T06232b, EC 3.6.3.29
   ATP [cytosol] + H2O [cytosol] + Molybdate [cytosol] -> ADP [cytosol] + H+ [cytosol] + Molybdate [extracellular space] + Phosphate [cytosol]
   Genes: WP_049361522.1 and WP_179386367.1 and I6I74_RS09980

439. Nitrite transport in via proton symport, reversible
   H+ [extracellular space] + Nitrite [extracellular space] -> H+ [cytosol] + Nitrite [cytosol]
   Genes: WP_179387384.1
   MetaNetX MNXR101984

440. Nitrite transport out via proton antiport
   H+ [extracellular space] + Nitrite [cytosol] -> H+ [cytosol] + Nitrite [extracellular space]
   Genes: WP_179387384.1
   Rhea 28979, 28980; MetaNetX MNXR101985

441. Nitrite transport via diffusion (extracellular to periplasm)
   Nitrite [extracellular space] <-> Nitrite [periplasm]
   Rhea 28983, 28984; MetaNetX MNXR101912

442. Nitrite Reductase (Ubiquinole-8, periplasm)
   2 H+ [periplasm] + Nitrite [periplasm] + 3 Ubiquinol-8 [cytosol] -> 2 H2O [periplasm] + Ammonium [periplasm] + 3 Ubiquinone-8 [cytosol]
   Genes: I6I74_RS09540
   Rhea 29155, 29156; MetaNetX MNXR102064

443. D-ribose transport via ABC system, EC 3.6.3.17
   ATP [cytosol] + H2O [cytosol] + D-Ribose [extracellular space] -> ADP [cytosol] + H+ [cytosol] + Phosphate [cytosol] + D-Ribose [cytosol]
   Genes: WP_179387471.1 or WP_179387490.1 or (WP_150851164.1 and WP_179387471.1) or (WP_150851164.1 and WP_179387468.1 and WP_179387471.1) or (WP_005322533.1 and I6I74_RS01280 and WP_179387463.1 and WP_179387622.1)
   Rhea 29903, 29904; MetaNetX MNXR104034

444. D ribose transport out via ABC system
   ATP [cytosol] + H2O [cytosol] + D-Ribose [cytosol] -> ADP [cytosol] + H+ [cytosol] + Phosphate [cytosol] + D-Ribose [extracellular space]
   Genes: WP_150851164.1 and WP_179387468.1 and WP_179387471.1
   Rhea 29903, 29904; MetaNetX MNXR104035

445. Ribose transport via diffusion (extracellular to periplasm)
   D-Ribose [extracellular space] <-> D-Ribose [periplasm]
   MetaNetX MNXR104036

446. D-ribose transport via ABC system (periplasm), EC 3.6.3.17
   ATP [cytosol] + H2O [cytosol] + D-Ribose [periplasm] -> ADP [cytosol] + H+ [cytosol] + Phosphate [cytosol] + D-Ribose [cytosol]
   Genes: WP_179386245.1 or (WP_179386483.1 and WP_179387468.1) or (WP_179387450.1 and WP_179387468.1) or (WP_150851164.1 and WP_179387450.1 and WP_179387468.1 and I6I74_RS07955)
   Rhea 29903, 29904; MetaNetX MNXR104034

Subsystem: Transport reactions